IFN signaling activates the JAK-STAT pathway, leading to the transcription of genes involved in the immune response (Created with https://www
Potential Application of Plant-Derived Compounds in Multiple Sclerosis Management. Seth Woodfin, et al. Nutrients. 2024 Sep;16(17). PMC11397714, F3

IFN signaling activates the JAK-STAT pathway, leading to the transcription of genes involved in the immune response (Created with https://www.biorender.com/ accessed on 3 July 2024)

Text mining of the figure suggests these Homo sapiens genes: IFNK, IFNAR1, IFNAR2, TYK2, JAK1, STAT1, STAT2, IFNLR1, IFNGR1, IFNGR2, JAK2, IRS2, IRS1, IRF9
